LCP5 (SGD:S000000929)
GO-CAM causal activity model. Organism: Saccharomyces cerevisiae S288C.

Annotated activities:
- LCP5 has no recorded biological process [GO_REF:0000015]
Other statements:
- LCP5 (part of small nuclear ribonucleoprotein complex) [PMID 10690410]
- LCP5 (part of sno(s)RNA-containing ribonucleoprotein complex) [PMID 10690410]